Energy‐restriction‐induced weight loss reduces markers of protein synthesis downstream of mTORC1
Short‐Term Severe Energy Restriction Promotes Molecular Health and Reverses Aging Signatures in Adults With Prediabetes in the PREVIEW Study. Maria Lastra Cagigas, et al. Aging Cell. 2025 Aug;24(8). PMC12341815, F2

Energy‐restriction‐induced weight loss reduces markers of protein synthesis downstream of mTORC1. Diagram of the glucose/insulin/mTORC1/eIF4E/protein synthesis signaling pathway. For all graphs, the arrows represent protein levels for each study participant (n = 44) from baseline to post‐intervention. Increased levels are shown by increasing arrows in red, whereas decreased levels are shown by decreasing arrows in blue. All changes shown are significant (p and adj p < 0.05), except for eIF4E (p < 0.05 but adj p > 0.05). Glucose and insulin were measured and previously reported by the PREVIEW study. All other proteins were extracted from the LC–MS/MS proteomics dataset. Protein color represents decreased abundance (blue), increased abundance (red), not measured/not detected (gray), or statistically non‐significant (green). P, phosphorylation; eIF, eukaryotic translation initiation factor

Automatic matches of the figure's words to Homo sapiens gene names (unchecked): EIF4G1, EIF3F, IGF1, IGFBP2, EIF4E, EIF4B
